Regulon: YhdI/YdeL regulon
Species: Bacillus cereus ATCC 14579
Database: RegPrecise 3
Biological process: Metabolite transport
Regulator family: GntR/MocR
Regulator locus tag: BC0583, BC2068
Regulog: YhdI/YdeL - Bacillales
Regulator type: Transcription factor
Size: 2 genes in 2 operons
Method: comparative genomics reconstruction; positions are relative to the first gene's start codon

Regulated operons:
Operon ydeK
  Site: TCTGACCC-(16)-TCTGATAC-(8)-GTACCAGA at -116 (score 10.1)
  ydeK (BC0582): Permease of the drug/metabolite transporter (DMT) superfamily
Operon yhdJ
  Site: ACTGGCCT-(16)-ACTGCCAC-(8)-AGGGCAGT at -111 (score 10.9)
  yhdJ (BC2069): Acetyltransferase (EC 2.3.1.-)
